Text mining of the figure suggests these Homo sapiens genes: AHR, CREB1, CCND1

Caption: Activation of IL-8 and cyclin D1: proposed POP mixture pathway shared by inflammation and cancer. Thick red and green arrows emphasize primary POP binding targets with inhibiting and activating effects, respectively. Yellow highlight indicates paths that needed an additional node (CREB1) to further converge on the same downstream targets via the PXR, whereas the AR and the AHR directly connected to the common downstream targets. AHR, aryl hydrocarbon receptor; PXR, pregnane X receptor. Symbols defined by MetaCore™ by Thomson Reuters http://lsresearch.thomsonreuters.com/static/uploads/files/2014-05/MetaCoreQuickReferenceGuide.pdf: green arrows, activating interactions; red arrows, inhibiting interactions; POPs (TCDD, PCB 153 and p,p´-DDE), purple hexagons, transcription factors, red symbols; cyclin D1, blue symbol; IL-8, green symbol.
Paper: A Systems Biology Approach Reveals Converging Molecular Mechanisms that Link Different POPs to Common Metabolic Diseases. Patricia Ruiz, et al. Environ Health Perspect. 2016 Jul;124(7):1034-1041. PMC4937870, F6
Pathway figure: Activation of IL-8 and cyclin D1: proposed POP mixture pathway shared by inflammation and cancer
